MMP9: pathway-derived functional interactions
Reactome functional interaction network. Organism: Homo sapiens.

- MMP9 acts on [activation] HBEGF, SDC1, SDC4.
- MMP9 acts on [catalysis] ACAN, ACTA1, ACTA2, ACTB, ACTBL2, ACTC1, ACTG1, ACTG2, ACTR2, CDH1, CDH3, COL14A1, COL16A1, CTNNA1, CTNNA2, CTNNB1, EFNB1, EFNB2, EFNB3, EPHB1, EPHB2, EPHB3, EPHB4, EPHB6, JUP, KITLG, NID1, SCUBE3.
- MMP9 is acted on by [activation] PLG, SRC.
- MMP9 is acted on by [catalysis] MMP1, PRSS2.
- MMP9 is acted on by [expression control] ETS1, ETS2, ETV4, FLI1, JUN, KCNH2, NFKB1, PPARA, PPARG, RELA, SMAD3, SP1.
- MMP9 is functionally linked, without direction, to [same complex, shared input] CD44, ITGAM, ITGB2, TIMP1.
- MMP9 is inhibited by (-) [inhibition] COL18A1.